# TRIM8
Type: protein
Organism: Homo sapiens
Identifier: Q9BZR9
Protein name: E3 ubiquitin-protein ligase TRIM8

Curated causal relations that act on it:
1. Ub:E2 (complex: E2 conjugating enzyme, Ubiquitin) up-regulates the activity of TRIM8 by ubiquitination.
  Evidence (PMID 34199813; Homo sapiens): The ubiquitination process is mediated sequentially by three classes of enzymes consisting of a Ub-activating enzyme E1, a Ub-conjugating enzyme E2, and a Ub ligase E3. Ub is first activated by E1 in an adenosine 5′-triphosphate (ATP)-dependent manner t